starch degradation locus of Streptococcus mutans (PUL0197)
==========================================================

Experimentally studied polysaccharide utilization locus (dbCAN-PUL).
Substrate: starch
Direction: degradation
Organism: Streptococcus mutans
Genome: NC_004350.2, 1488085-1497922
Loci: SMU_1564-SMU_1571
Evidence: gene deletion mutant and growth assay
PMID: 17233733
CAZyme families: GH77,GT35
Paper: Overlapping substrate specificity for sucrose and maltose of two binding protein-dependent sugar uptake systems in Streptococcus mutans. 17233733, FEMS Microbiol Lett. 2007 Jan;266(2):218-23. doi: 10.1111/j.1574-6968.2006.00522.x.

Sugar metabolism by Streptococcus mutans is associated with tooth decay. The most abundant sugars in the human diet are sucrose and maltose, a derivative of starch. Previously, we reported a binding protein-dependent transport system (msm) in S. mutans that transports sucrose and maltose, but its associated enzymes do not metabolize maltose. By searching the S. mutans genomic sequence for a maltose system (mal), we found a gene cluster encoding proteins with homology to those of msm and the Escherichia coli maltose system. Mutants were constructed by deleting msm or mal, or both, and tested for sugar utilization. Deletion of the mal system diminished the ability of S. mutans to ferment maltose, but deletion of only the mal transporter genes or msm showed reduced utilization of chromogenic maltosides. Maltose, sucrose, glucose, fructose, mannose, and N-acetyl glucosamine inhibited utilization of chromogenic maltosides by the wild-type strain and mutants. In conclusion, the two binding protein-dependent systems in S. mutans appear to transport collaboratively their common substrate sugars, notably sucrose and maltose.

Genes in order:

SMU_RS07095, 1-2277 (-): CAZyme, GT35
SMU_RS07100 (malQ), 2249-3778 (-): CAZyme, GH77
SMU_RS07105, 3893-4912 (-): transcription factor, LacI,DBD-SUPERFAMILY + 0036955
SMU_RS07110, 5159-6406 (+): transporter, TC 3.A.1.1.27
SMU_RS07115, 6483-7844 (+): transporter, TC 3.A.1.1.27
SMU_RS07120, 7844-8680 (+): transporter, TC 3.A.1.1.27
SMU_RS07125 (ugpC), 8705-9838 (+): transporter, TC 3.A.1.1.27